MNXR134237: reaction in the MetaNetX namespace

Reaction: beta-alanyl-CoA (MNXM1371551) + H2O (WATER) = beta-alanine (MNXM144) + H(+) (MNXM1) + CoA (MNXM727276)
Mass and charge balanced.
Compounds:
- beta-alanyl-CoA (MNXM1371551; chebi:57362), C24H38N8O17P3S, charge -3, SMILES CC(C)(COP(=O)([O-])OP(=O)([O-])OC[C@H]1O[C@@H](N2C=NC3=C2N=CN=C3N)[C@H](O)[C@@H]1OP(=O)([O-])[O-])[C@@H](O)C(=O)NCCC(=O)NCCSC(=O)CC[NH3+]
- H2O (WATER; mnx:WATER), H2O, charge 0, SMILES [H]O[H]
- beta-alanine (MNXM144; chebi:57966), C3H7NO2, charge 0, SMILES [NH3+]CCC(=O)[O-]
- H(+) (MNXM1; mnx:PROTON), H, charge 1, SMILES [H+]
- CoA (MNXM727276; chebi:57287), C21H32N7O16P3S, charge -4, SMILES CC(C)(COP(=O)([O-])OP(=O)([O-])OC[C@H]1O[C@@H](N2C=NC3=C2N=CN=C3N)[C@H](O)[C@@H]1OP(=O)([O-])[O-])[C@@H](O)C(=O)NCCC(=O)NCCS

The same reaction in each source database:
- ModelSEED rxn00663: CoA + H+ + beta-Alanine = H2O + beta-Alanyl-CoA
